Ras-related protein Rab-11B
KEGG ortholog K07905
Symbol: RAB11B

[Pathways]
* Endocytosis (map04144)
* AMPK signaling pathway (map04152)
* Vasopressin-regulated water reabsorption (map04962)
* Influenza A (map05164)

[Diseases]
* Neurodevelopmental disorder with ataxic gait, absent speech, and decreased cortical white matter (H02863)

[Functional classification]
* KEGG Orthology (KO) > Brite Hierarchies > Protein families: genetic information processing > Membrane trafficking
* KEGG Orthology (KO) > Brite Hierarchies > Protein families: signaling and cellular processes > Exosome
* KEGG Orthology (KO) > Brite Hierarchies > Protein families: signaling and cellular processes > GTP-binding proteins
* Membrane trafficking > Protein recycling > Rab GTPases and associated proteins > Rab GTPases
* Exosome > Exosomal proteins > Exosomal proteins of haemopoietic cells  (B-cell, T-cell, DC-cell, reticulocyte, and mast cell)
* Exosome > Exosomal proteins > Exosomal proteins of other body fluids (saliva and urine)
* Exosome > Exosomal proteins > Exosomal proteins of colorectal cancer cells
* GTP-binding proteins > Small (monomeric) G-proteins > Rab Family > Rab11/25 [OT]

[Genes in model organisms]
* Homo sapiens (human): RAB11B
* Mus musculus (house mouse): Rab11b
* Caenorhabditis elegans (nematode): rab-11.1
* Saccharomyces cerevisiae (budding yeast): YPT31, YPT32
* Rattus norvegicus (rat): Rab11b
* Danio rerio (zebrafish): rab11ba, rab11bb

[References]
* Zhu AX et al. Molecular cloning of two small GTP-binding proteins from human skeletal muscle. Biochem Biophys Res Commun 205:1875-82 (1994) PMID:7811277
* Butterworth MB et al. Rab11b regulates the trafficking and recycling of the epithelial sodium channel (ENaC). Am J Physiol Renal Physiol 302:F581-90 (2012) doi:10.1152/ajprenal.00304.2011
